Transcription factor: STAT5B (signal transducer and activator of transcription 5B)
Organism: Homo sapiens
Source: CollecTRI
Content: signed transcription factor to target gene interactions collected from curated and text-mined resources

Activated targets (101):
- A2M (alpha-2-macroglobulin): ExTRI (sign from the factor's usual mode); PMID 9731707
- AGT (angiotensinogen): ExTRI, NTNU curated; PMID 19220857
- AKR1C1 (aldo-keto reductase family 1 member C1): GEREDB (sign from the factor's usual mode); PMID 15471942
- ANP32A (acidic nuclear phosphoprotein 32 family member A): TFactS; PMID 16293640
- APOC3 (apolipoprotein C3): ExTRI, GEREDB; PMID 16584384
- AURKA (aurora kinase A): ExTRI, NTNU curated (sign from the factor's usual mode); PMID 22729867
- BCL2 (BCL2 apoptosis regulator): ExTRI, GEREDB; PMID 16741510, 18793823
- BCL2L1 (BCL2 like 1): ExTRI, TFactS, TRRUST; PMID 11756417, 20585448, 22729867
- BCL6 (BCL6 transcription repressor): GEREDB, TFactS, TRRUST (sign from the factor's usual mode); PMID 15711548, 16819511
- CCND1 (cyclin D1): ExTRI, GEREDB, TFactS, TRRUST; PMID 14645506, 16155412, 18550772, 23504816
- CCND2 (cyclin D2): ExTRI, TFactS; PMID 11160217, 12586844
- CD4 (CD4 molecule): GEREDB (sign from the factor's usual mode); PMID 16920911
- CD84 (CD84 molecule): TFactS; PMID 16293640
- CDK6 (cyclin dependent kinase 6): ExTRI (sign from the factor's usual mode); PMID 20682794
- CDKN1A (cyclin dependent kinase inhibitor 1A): ExTRI, NTNU curated; PMID 11781356, 18793823, 21038417
- CDKN1B (cyclin dependent kinase inhibitor 1B): ExTRI (sign from the factor's usual mode); PMID 18793823
- CDKN2B (cyclin dependent kinase inhibitor 2B): ExTRI (sign from the factor's usual mode); PMID 21038417
- CEL (carboxyl ester lipase): TRRUST (sign from the factor's usual mode); PMID 9841868
- CHORDC1 (cysteine and histidine rich domain containing 1): TFactS; PMID 16293640
- CISH (cytokine inducible SH2 containing protein): ExTRI, TFactS; PMID 11696536, 16125365
- CREBBP (CREB binding lysine acetyltransferase): ExTRI (sign from the factor's usual mode); PMID 10628751
- CSF2 (colony stimulating factor 2): CytReg; PMID 24204704
- CSN1S1 (casein alpha s1): TFactS; PMID 16293640
- CSN2 (casein beta): ExTRI, TFactS; PMID 10358045, 10830280, 18583090, 8943229, 9231797, 9341115
- CXCL8 (C-X-C motif chemokine ligand 8): ExTRI, GEREDB (sign from the factor's usual mode); PMID 19349617
- CXCL9 (C-X-C motif chemokine ligand 9): CytReg; PMID 9680354
- CYP8B1 (cytochrome P450 family 8 subfamily B member 1): GEREDB; PMID 15539409
- DPAGT1 (dolichyl-phosphate N-acetylglucosaminephosphotransferase 1): TFactS; PMID 12649593
- DPF3 (double PHD fingers 3): ExTRI (sign from the factor's usual mode); PMID 24155890
- EGFR (epidermal growth factor receptor): ExTRI, GEREDB (sign from the factor's usual mode); PMID 20639532
- ESR1 (estrogen receptor 1): ExTRI, TFactS, TRRUST; PMID 11682625, 11731618
- ESR2 (estrogen receptor 2): TRRUST (sign from the factor's usual mode); PMID 11731618
- FCGR1A (Fc gamma receptor Ia): ExTRI, TFactS; PMID 10820245, 8695838
- FGF2 (fibroblast growth factor 2): GEREDB (sign from the factor's usual mode); PMID 16527988
- FUBP1 (far upstream element binding protein 1): TFactS; PMID 16293640
- GCK (glucokinase): ExTRI (sign from the factor's usual mode); PMID 10830280
- GH1 (growth hormone 1): ExTRI (sign from the factor's usual mode); PMID 10373481, 11517160, 11562369, 12127257, 12588773, 12682066, 14532269, 15677453, 16339156, 20378540, 20702579, 9231797
- GLUL (glutamate-ammonia ligase): TFactS; PMID 17006929
- GNRH1 (gonadotropin releasing hormone 1): ExTRI (sign from the factor's usual mode); PMID 24914937
- GRB10 (growth factor receptor bound protein 10): TFactS; PMID 16293640
- GRK5 (G protein-coupled receptor kinase 5): TFactS; PMID 16293640
- HMGCR (3-hydroxy-3-methylglutaryl-CoA reductase): TFactS; PMID 16293640
- HP (haptoglobin): ExTRI, GEREDB (sign from the factor's usual mode); PMID 12153141
- HSD17B1 (hydroxysteroid 17-beta dehydrogenase 1): ExTRI (sign from the factor's usual mode); PMID 17255200
- HSD17B8 (hydroxysteroid 17-beta dehydrogenase 8): ExTRI (sign from the factor's usual mode); PMID 24914937
- HSP90AA1 (heat shock protein 90 alpha family class A member 1): ExTRI, GEREDB; PMID 19014541, 22552610
- HSPB1 (heat shock protein family B (small) member 1): GEREDB (sign from the factor's usual mode); PMID 16527988
- IFNG (interferon gamma): CytReg, TRRUST; PMID 12759422, 15528362
- IGF1 (insulin like growth factor 1): DoRothEA-A, ExTRI, GEREDB, HTRI, TFactS, TRRUST; PMID 11517160, 12682066, 14532269, 15677453, 16141355, 17509524, 18276757, 20139685, 20372799, 20378540, 20702579, 22419735 and 1 more
- IGF1R (insulin like growth factor 1 receptor): ExTRI (sign from the factor's usual mode); PMID 15055356
- IL10 (interleukin 10): CytReg (sign from the factor's usual mode); PMID 18768844
- IL2 (interleukin 2): ExTRI (sign from the factor's usual mode); PMID 10022878
- IL2RA (interleukin 2 receptor subunit alpha): TFactS; PMID 8943338
- IL4 (interleukin 4): CytReg, ExTRI; PMID 10421786, 18820682
- IL6ST (interleukin 6 cytokine family signal transducer): TFactS; PMID 9169475
- IL9 (interleukin 9): CytReg; PMID 23376058, 24550509
- INS (insulin): ExTRI (sign from the factor's usual mode); PMID 10373481, 10821852, 10830280
- INS-IGF2 (INS-IGF2 readthrough): ExTRI (sign from the factor's usual mode); PMID 17003334
- INSR (insulin receptor): ExTRI (sign from the factor's usual mode); PMID 10830280, 15055356
- JAK2 (Janus kinase 2): ExTRI (sign from the factor's usual mode); PMID 11682625, 17255200
- JUN (Jun proto-oncogene, AP-1 transcription factor subunit): ExTRI (sign from the factor's usual mode); PMID 11721695
- KISS1 (KiSS-1 metastasis suppressor): ExTRI (sign from the factor's usual mode); PMID 24914937
- KLK8 (kallikrein related peptidase 8): TFactS; PMID 16293640
- KRT17 (keratin 17): TFactS; PMID 16293640
- LCN2 (lipocalin 2): Pavlidis2021; PMID 19229297
- LEP (leptin): ExTRI (sign from the factor's usual mode); PMID 16306356
- LONP1 (lon peptidase 1, mitochondrial): TFactS; PMID 15528381
- MAF (MAF bZIP transcription factor): Pavlidis2021; PMID 21876034
- MED22 (mediator complex subunit 22): TFactS; PMID 16293640
- MUC1 (mucin 1, cell surface associated): TFactS; PMID 11084045
- MYD88 (MYD88 innate immune signal transduction adaptor): TFactS; PMID 7567467
- OSM (oncostatin M): CytReg, DoRothEA-A, TFactS; PMID 10556323, 8605875
- PAX5 (paired box 5): ExTRI, TFactS; PMID 12811842, 15944278
- PITX1 (paired like homeodomain 1): TFactS; PMID 16293640
- PPIG (peptidylprolyl isomerase G): ExTRI (sign from the factor's usual mode); PMID 11562369
- PRF1 (perforin 1): TFactS; PMID 10072525
- PRL (prolactin): ExTRI (sign from the factor's usual mode); PMID 10373481, 11682625, 11721695, 19014541, 9528750
- PRLR (prolactin receptor): ExTRI, NTNU curated; PMID 10373481
- PSAP (prosaposin): TFactS; PMID 16293640
- RAD51 (RAD51 recombinase): TFactS; PMID 16398215
- RASD1 (ras related dexamethasone induced 1): ExTRI, NTNU curated; PMID 22700767
- RB1 (RB transcriptional corepressor 1): ExTRI (sign from the factor's usual mode); PMID 15055356
- RGS16 (regulator of G protein signaling 16): TFactS; PMID 16293640
- SERPINA3 (serpin family A member 3): ExTRI (sign from the factor's usual mode); PMID 20702579, 8636096
- SERPINB6 (serpin family B member 6): GEREDB; PMID 8636096
- SLC10A4 (solute carrier family 10 member 4): ExTRI (sign from the factor's usual mode); PMID 16959781
- SLPI (secretory leukocyte peptidase inhibitor): TFactS; PMID 16293640
- SOCS2 (suppressor of cytokine signaling 2): ExTRI, GEREDB, TFactS; PMID 10630411, 16293640, 20702579
- SOCS3 (suppressor of cytokine signaling 3): ExTRI, TFactS; PMID 10359822, 10821852, 16306356
- SOCS6 (suppressor of cytokine signaling 6): ExTRI (sign from the factor's usual mode); PMID 22125600
- SPRR2A (small proline rich protein 2A): TFactS; PMID 16293640
- SSPOP (SCO-spondin, pseudogene): TFactS; PMID 16293640
- SSR3 (signal sequence receptor subunit 3): TFactS; PMID 16293640
- STAT5A (signal transducer and activator of transcription 5A): ExTRI (sign from the factor's usual mode); PMID 14532269, 15043997, 17997837
- STAT5B (signal transducer and activator of transcription 5B): ExTRI (sign from the factor's usual mode); PMID 10628751, 12588773, 14532269, 20378540
- STS (steroid sulfatase): ExTRI (sign from the factor's usual mode); PMID 24914937
- TAC3 (tachykinin precursor 3): ExTRI (sign from the factor's usual mode); PMID 24914937
- TKT (transketolase): ExTRI (sign from the factor's usual mode); PMID 10628751
- TLR2 (toll like receptor 2): TFactS; PMID 11254708
- TNFSF10 (TNF superfamily member 10): CytReg (sign from the factor's usual mode); PMID 24497979
- TXNRD3 (thioredoxin reductase 3): TFactS; PMID 16293640

Repressed targets (5):
- IGFBP1 (insulin like growth factor binding protein 1): ExTRI, GEREDB; PMID 17426286
- IL13 (interleukin 13): CytReg; PMID 18820682
- IRF1 (interferon regulatory factor 1): ExTRI, GEREDB; PMID 9341115
- MEF2C (myocyte enhancer factor 2C): Pavlidis2021; PMID 21261500
- PPARG (peroxisome proliferator activated receptor gamma): ExTRI, GEREDB, NTNU curated; PMID 12588773, 15070854, 17148664
